# GADD45B
Organism: Homo sapiens
Identifier: O75293
Protein name: Growth arrest and DNA damage-inducible protein GADD45 beta

Regulation collected from pathway and interaction resources:
- MAP3K4 (Mitogen-activated protein kinase kinase kinase 4) acts on GADD45B [HINT, HPRD, InnateDB, IntAct, Lit-BM-17, PhosphoPoint, SPIKE, Wang; PMID 12052864, 16256071, 33961781, 9827804, 14743220, 17145710]
- CDK1 (Cyclin-dependent kinase 1) acts on GADD45B [DIP, HINT, HPRD, PhosphoPoint; PMID 10973963, 12124778, 27626412]
- Signalling regulators without a cited paper, each activates GADD45B: IL12A, IL12B, IL12RB1, IL12RB2, IL18, IL18R1, IL18RAP, JAK2, TP53, TYK2 [Wang]
- NFKB1 complex induces transcription of GADD45B [ExTRI, NTNU.Curated; PMID 12162804, 18576389]
- NFKB1+NFKB2 complex induces transcription of GADD45B [ExTRI, NTNU.Curated; PMID 12162804, 18576389]
- NFKB1+REL complex induces transcription of GADD45B [ExTRI, NTNU.Curated; PMID 12162804, 18576389]
- NFKB1+RELA complex induces transcription of GADD45B [ExTRI, NTNU.Curated; PMID 12162804, 18576389]
- NFKB1+RELB complex induces transcription of GADD45B [ExTRI, NTNU.Curated; PMID 12162804, 18576389]
- NFKB2 complex induces transcription of GADD45B [ExTRI, NTNU.Curated; PMID 12162804, 18576389]
- NFKB2+REL complex induces transcription of GADD45B [ExTRI, NTNU.Curated; PMID 12162804, 18576389]
- NFKB2+RELA complex induces transcription of GADD45B [ExTRI, NTNU.Curated; PMID 12162804, 18576389]
- NFKB2+RELB complex induces transcription of GADD45B [ExTRI, NTNU.Curated; PMID 12162804, 18576389]
- NR1I2 (Nuclear receptor subfamily 1 group I member 2) induces transcription of GADD45B [ExTRI, HTRI, HTRIdb, DoRothEA confidence D; PMID 19129222, 21127053]
- REL complex induces transcription of GADD45B [ExTRI, NTNU.Curated; PMID 12162804, 18576389]
- RELA complex induces transcription of GADD45B [ExTRI, NTNU.Curated; PMID 12162804, 18576389]
- RELA+RELB complex induces transcription of GADD45B [ExTRI, NTNU.Curated; PMID 12162804, 18576389]
- RELB complex induces transcription of GADD45B [ExTRI, NTNU.Curated; PMID 12162804, 18576389]
- REL+RELA complex induces transcription of GADD45B [ExTRI, NTNU.Curated; PMID 12162804, 18576389]
- REL+RELB complex induces transcription of GADD45B [ExTRI, NTNU.Curated; PMID 12162804, 18576389]
- SMAD2 (SMAD family member 2) induces transcription of GADD45B [ExTRI, NTNU.Curated; PMID 12933797, 14630914]
- SMAD3 (SMAD family member 3) induces transcription of GADD45B [ExTRI, GEREDB, NTNU.Curated, RegNetwork, TRED, DoRothEA confidence D; PMID 12933797, 14630914]
- SMAD4 (SMAD family member 4) induces transcription of GADD45B [ExTRI, GEREDB, NTNU.Curated, ReMap, RegNetwork, TRED, DoRothEA confidence B; PMID 12933797, 14630914]
- CREB1 (Cyclic AMP-responsive element-binding protein 1) induces transcription of GADD45B [ExTRI, NTNU.Curated; PMID 22607375]
- EGR1 (Early growth response protein 1) induces transcription of GADD45B [ARACNe-GTEx, ENCODE-proximal, ExTRI, NTNU.Curated, PAZAR, ReMap, DoRothEA confidence B; PMID 15616591]
- EPAS1 (Endothelial PAS domain-containing protein 1) regulates transcription of GADD45B [PAZAR; PMID 20061373]
- PPARA (Peroxisome proliferator-activated receptor alpha) induces transcription of GADD45B [ExTRI, NTNU.Curated, RegNetwork, TRED, DoRothEA confidence D; PMID 23939942]
- RELA (Transcription factor p65) induces transcription of GADD45B [ARACNe-GTEx, ExTRI, KEGG, NTNU.Curated, ReMap, DoRothEA confidence B; PMID 12162804]
- SOX2 (Transcription factor SOX-2) induces transcription of GADD45B [Pavlidis2021; PMID 25825708]
- STAT3 (Signal transducer and activator of transcription 3) represses transcription of GADD45B [ExTRI, NTNU.Curated; PMID 23939942]
- Transcription factors without a cited paper, each induces transcription of GADD45B: TP53 [KEGG-MEDICUS]
- hsa-miR-370-3p targets the mRNA of GADD45B [ncRDeathDB; PMID 25469565]
- hsa-miR-370-5p targets the mRNA of GADD45B [ncRDeathDB; PMID 25469565]
- Binding partners, no direction known: CNOT9 [HINT, HuRI; PMID 33961781]; GADD45GIP1 [HPRD, SPIKE; PMID 12716909]; MAP2K7 [HINT, HPRD, IntAct; PMID 14743220, 25314077]

Intercellular roles and location: intracellular